MNXR173294: Acetyl-CoA:carnitine O-acetyltransferase

Reaction: acetyl-CoA (MNXM1104266) + (S)-carnitine (MNXM1105736) = O-acetyl-(R)-carnitine (MNXM726103) + CoA (MNXM727276)
Mass and charge balanced.
EC numbers: 2.3.1.7 (carnitine O-acetyltransferase)

The same reaction in each source database:
- ModelSEED rxn15328 (Acetyl-CoA:carnitine O-acetyltransferase; R02396): Acetyl-CoA + D-Carnitine = CoA + O-Acetylcarnitine
- VMH CSNATer: Acetyl-CoA + L-Carnitine => Coenzyme A + O-acetylcarnitine
- VMH CSNATm: Coenzyme A + O-acetylcarnitine => Acetyl-CoA + L-Carnitine
- VMH CSNATp: Acetyl-CoA + L-Carnitine => Coenzyme A + O-acetylcarnitine
- VMH CSNATr: Acetyl-CoA + L-Carnitine => Coenzyme A + O-acetylcarnitine
